MNXR169214: reaction in the MetaNetX namespace

Reaction: pentanoate (MNXM3382) + an aliphatic alcohol (MNXM94387) = pentanoate ester (MNXM88649) + H2O (WATER)
Not balanced or not checked.
Compounds:
- pentanoate (MNXM3382; chebi:31011), C5H9O2, charge -1, SMILES CCCCC(=O)[O-]
- an aliphatic alcohol (MNXM94387; chebi:2571), H4O*, charge 0, SMILES [H]O[*]([H])([H])[H]
- pentanoate ester (MNXM88649; chebi:50871), C5H9O2*, charge 0, SMILES [*]OC(=O)CCCC
- H2O (WATER; mnx:WATER), H2O, charge 0, SMILES [H]O[H]

The same reaction in each source database:
- Rhea 48436: pentanoate ester + H2O = an aliphatic alcohol + pentanoate + H(+)
